Reaction: Pail345p hs 16 0 18 2 (MNXM147547) + ADP (MNXM40333) = Pail34p hs 16 0 18 2 (MNXM148396) + ATP (MNXM3)
Not balanced or not checked.

The same reaction in each source database:
- BiGG: ADP C10H12N5O10P2 + H+ + Pail345p hs 16 0 18 2[c] = ATP C10H12N5O13P3 + Pail34p hs 16 0 18 2[c]

Names: PI34P5K 16 0 18 2

Source identifiers: BiGG PI34P5K_16_0_18_2
MetaNetX MNXR102688
